Possible Homo sapiens genes, matched automatically to the figure's text: CXCL3, CXCL8, CXCL1, CXCL2, CXCL13, CXCL14, CXCL5, PPBP, CXCL10, CXCL9, PF4, GRK2, CXCL12, CXCL11, CXCL6

Caption: Cardiac fibroblasts are not unidimensional matrix-secreting cells, but exhibit remarkable functional pluralism. Following myocardial infarction, release of danger-associated molecular patterns (DAMPs) by necrotic cardiomyocytes (CM) activates a pro-inflammatory phenotype in fibroblasts, inducing secretion of cytokines and chemokines, and stimulating leukocyte (L) infiltration. Moreover, during the early post-ischemic period, fibroblasts may modulate survival pathways in cardiomyocytes, affecting their susceptibility to ischemic death. These effects may be mediated through secretion of soluble pro- or anti-apoptotic mediators by fibroblasts, via release of exosomes containing miRNAs, or through modulation of the extracellular matrix (ECM) by fibroblast-derived matrix-metalloproteinases (MMPs). MMP-mediated degradation of the matrix may deprive fibroblasts from essential pro-survival signals. Fibroblast GRK2 signaling may extend ischemic injury following myocardial infarction through pro-inflammatory actions, or by activating a pro-apoptotic pathway in cardiomyocytes.
Paper: The functional pluralism of fibroblasts in the infarcted myocardium. Nikolaos G Frangogiannis. Circ Res. ;119(10):1049-1051. PMC5123771, Figure 1
Pathway figure: Cardiac fibroblasts are not unidimensional matrix-secreting cells, but exhibit remarkable functional pluralism
